atxn1b (ZFIN:ZDB-GENE-061218-2)
GO-CAM causal activity model. Organism: Danio rerio.

Other statements:
- atxn1b (located in nucleus) [direct assay: PMID 19085187]